MNXR201728: reaction in the MetaNetX namespace

Reaction: (E)-4-coumaroyl-CoA (MNXM1363816) + H(+) (MNXM1) + AMP (MNXM728294) = (E)-4-coumaroyl-AMP (MNXM1377711) + CoA (MNXM727276)
Mass and charge balanced.

The same reaction in each source database:
- Rhea 72423: (E)-4-coumaroyl-AMP + CoA = (E)-4-coumaroyl-CoA + AMP + H(+)
